Relations of Homo sapiens SMIM32 in Comparative Toxicogenomics Database, through Pathway Commons

SMIM32 is affected by S-(1,2-dichlorovinyl)-L-cysteine [PMID 35811015]; benzo[a]pyrene [PMID 27901495]; gold molecular entity [PMID 34973136]; lipopolysaccharide [PMID 35811015]; malathion [PMID 37047231]; permethrin [PMID 37047231]; sodium arsenite [PMID 34032870]; titanium dioxide [PMID 34973136]; valproic acid [PMID 29154799].